Organism: Homo sapiens
Source: Adhesome, mainclass

Members (4):
1. ITGB3BP, PABPC1, RAVER1, STAT3

Category: RNA or DNA regulation